S1pr2: innate immunity interactions
Curated in InnateDB. Organism: Mus musculus.

S1pr2 interacts with Irf8 (physical association; S1pr2 dna). chromatin immunoprecipitation array, macrophage, ascites, PMID 21731497